MNXR176017: RXN-11394.c

Reaction: Elymoclavine (MNXM5735) + O2 (MNXM735438) = Paspalic acid (MNXM8991) + H2O (WATER)
Mass and charge balanced.

The same reaction in each source database:
- ModelSEED rxn21777 (RXN-11394.c): O2 + Elymoclavine = H2O + H+ + ergoline-8-carboxylic acid
